figla (ZFIN:ZDB-GENE-031121-1)
GO-CAM causal activity model. Organism: Danio rerio.

Annotated activities:
- figla acts causally upstream of or within female gonad development [expression pattern: PMID 14579378]